Mesaconyl-CoA (cpd03589) in ModelSEED biochemistry

formula C26H35N7O19P3S, charge -5, mass 875.0; SMILES C/C(=C\C(=O)[O-])C(=O)SCCNC(=O)CCNC(=O)[C@H](O)C(C)(C)COP(=O)([O-])OP(=O)([O-])OC[C@H]1O[C@@H](n2cnc3c(N)ncnc32)[C@H](O)[C@@H]1OP(=O)([O-])[O-]; InChIKey LVBVWNJPMXCQJE-CBBDEUQJSA-I

Synonyms: (E)-3-carboxy-2-methylprop-2-enoyl-CoA; 2-Methylfumaryl-CoA; 2-methylfumaroyl-CoA(5-); 2-methylfumaroyl-coenzyme A(5-); 2-methylfumaryl-CoA; 3'-phosphonatoadenosine 5'-{3-[(3R)-4-({3-[(2-{[(2E)-3-carboxy-2-methylprop-2-enoyl]sulfanyl}ethyl)amino]-3-oxopropyl}amino)-3-hydroxy-2,2-dimethyl-4-oxobutyl] diphosphate}; Mesaconyl-C1-CoA; mesaconyl-C1-CoA

KEGG C06028; MetaCyc CPD-9408; ChEBI 75635; BiGG mescoa

Formed in:
- L-erythro-3-Methylmalyl-CoA <=> H2O + Mesaconyl-CoA (rxn03440, EC 4.2.1.148)
- A + (2S)-Methylsuccinyl-CoA <=> Mesaconyl-CoA + AH2 (rxn16152)
- Succinyl-CoA + Mesaconate <=> Succinate + Mesaconyl-CoA (rxn22497)
- (2S)-Methylsuccinyl-CoA <=> 2 H+ + Mesaconyl-CoA (rxn25269)
- (2S)-Methylsuccinyl-CoA + ETF-Oxidized <=> Mesaconyl-CoA + ETF-Reduced (rxn42705, EC 1.3.8.12)
- O2 + (2S)-Methylsuccinyl-CoA => H2O2 + Mesaconyl-CoA (rxn43340, EC 1.3.3.M3)
- (2R,3S)-beta-methylmalyl-CoA <=> H2O + Mesaconyl-CoA (rxn50788)
- H+ + (2S)-Methylsuccinyl-CoA + oxidized [electron-transfer flavoprotein] <=> Mesaconyl-CoA + Reduced electron-transferring flavoprotein (rxn52007)
Consumed in:
- H2O + Mesaconyl-CoA => CoA + H+ + Mesaconate (rxn02624)
- Mesaconyl-CoA <=> Mesaconyl-C4-CoA (rxn16143, EC 2.8.3.-, 5.4.1.3)
- H2O + Mesaconyl-CoA <=> (2R,3S)-beta-methylmalyl-CoA (rxn25270, EC 4.2.1.148)